Possible Homo sapiens genes, matched automatically to the figure's text: TNF, UNK, MMP1

Caption: Our data suggests that age associated MMP-1 expression is redox-sensitive. The redox-dependence is initially due to the activation of c-Jun N-terminal kinase pathway. Previous results have also shown that the activation of JNK pathway involves activation of upstream MAPKK, MKK-4 and MKK-7. Our lab has shown that MKK-4 is similarly regulated in an age- and redox-dependent manner. Furthermore, with age there is decrease in total levels of MKP-1 which may implicate a process of “oxidative inactivation”. Use of kinase specific pharmacological and molecular inhibitor indicate that other MAP kinases such as Erk, p38 and PI-3-Kinase may also participate in oxidant-dependent regulation of MMP-1 transcription. To conclude, JNK is one of the key mediators of redox dependent MMP-1 induction and the senescence-dependent MMP-1 induction is a complex signaling process dependent on ROS regulating a number of distinct signaling networks that converge to drive MMP-1 expression. Dashed lines indicate sites of redox regulation.
Paper: Redox-control of Matrix Metalloproteinase-1: A critical link between free radicals, matrix remodeling and degenerative disease. Supriya Kar, et al. Respir Physiol Neurobiol. ;174(3):299-306. PMC2991541, F3
Pathway figure: Redox-control of Matrix Metalloproteinase-1: A critical link between free radicals, matrix remodeling and degenerative disease
